Distribution of target proteins of icariin within the “Alzheimer’s disease pathway”
PMC6477175

Possible Homo sapiens genes, matched automatically to the figure's text: APP, FES, IDE, LPL, LBP, APOE, BAD, CASP3, FADD, BID, SNCA, C3, CA1
